Trabecular meshwork
Organism: Homo sapiens
Source: UniProt tissue, tissue

Members (5):
OLFM3, OPTN, PCOLCE2, STRA6, TMCO1